Pathway figure: Balance between thrombosis and bleeding in liver disease
Paper: Direct Oral Anticoagulants in Patients with Liver Disease in the Era of Non-Alcoholic Fatty Liver Disease Global Epidemic: A Narrative Review. Stefano Ballestri, et al. Adv Ther. 2020;37(5):1910-1932. PMC7467481, F1
Text mining of the figure suggests these Homo sapiens genes: TFPI, ADAMTS13, PLG

Caption: Balance between thrombosis and bleeding in liver disease. ADAMTS13 ADAM metallopeptidase with thrombospondin type 1 motif 13, PAI plasminogen activator inhibitor, TAFI thrombin-activatable fibrinolysis inhibitor, TFPI tissue factor pathway inhibitor
